Curated chemical-gene interactions, Comparative Toxicogenomics Database
Organism: Homo sapiens

Interactions in context:
- BIRC5 results in decreased susceptibility to the compound (PMID 15986442)

Compound: Canvaxin (MeSH C464842)
